Curated chemical-gene interactions, Comparative Toxicogenomics Database
Organism: Rattus norvegicus

Effects on cell and tissue processes:
- [Cisplatin affects regulation of metabolic process] which results in decreased abundance of the compound, in Kidney (PMID 31926187)

Compound: N-isovalerylalanine (MeSH C039949)
